MNXR123621: cis,cis-delta11,29-3-oxo-C48:2-[acyl-carrier protein] reductase

Reaction: a cis,cis-delta11,29-3-hydroxy C48:2-[acp] + NADP(+) = a cis,cis-delta11,29-3-oxo-C48:2-[acp] + H(+) + NADPH
Mass and charge balanced.
Compounds:
- a cis,cis-delta11,29-3-hydroxy C48:2-[acp] (MNXM11015; metacycM:cis-cis-D11-29-3-hydroxyC48-2-ACPs), C62H115N3O10PS*2, charge -1, SMILES [*]N[C@@H](COP(=O)([O-])OCC(C)(C)[C@@H](O)C(=O)NCCC(=O)NCCSC(=O)C[C@H](O)CCCCCCC/C=C\CCCCCCCCCCCCCCCC/C=C\CCCCCCCCCCCCCCCCCC)C([*])=O
- NADP(+) (MNXM5; chebi:58349), C21H25N7O17P3, charge -3, SMILES NC(=O)C1=CC=C[N+]([C@@H]2O[C@H](COP(=O)([O-])OP(=O)([O-])OC[C@H]3O[C@@H](N4C=NC5=C4N=CN=C5N)[C@H](OP(=O)([O-])[O-])[C@@H]3O)[C@@H](O)[C@H]2O)=C1
- a cis,cis-delta11,29-3-oxo-C48:2-[acp] (MNXM11016; metacycM:cis-cis-D11-29-3-oxo-C48-2-ACPs), C62H113N3O10PS*2, charge -1, SMILES [*]N[C@@H](COP(=O)([O-])OCC(C)(C)[C@@H](O)C(=O)NCCC(=O)NCCSC(=O)CC(=O)CCCCCCC/C=C\CCCCCCCCCCCCCCCC/C=C\CCCCCCCCCCCCCCCCCC)C([*])=O
- H(+) (MNXM1; mnx:PROTON), H, charge 1, SMILES [H+]
- NADPH (MNXM738702; chebi:57783), C21H26N7O17P3, charge -4, SMILES NC(=O)C1=CN([C@@H]2O[C@H](COP(=O)([O-])OP(=O)([O-])OC[C@H]3O[C@@H](N4C=NC5=C4N=CN=C5N)[C@H](OP(=O)([O-])[O-])[C@@H]3O)[C@@H](O)[C@H]2O)C=CC1
EC numbers: 1.1.1.100 (3-oxoacyl-[acyl-carrier-protein] reductase); 1.1.1.M9

The same reaction in each source database:
- MetaCyc RXN1G-853 (cis,cis-delta11,29-3-oxo-C48:2-[acyl-carrier protein] reductase): a cis,cis-delta11,29-3-hydroxy C48:2-[acp] + NADP+ <= a cis,cis-delta11,29-3-oxo-C48:2-[acp] + NADPH + H+
- ModelSEED rxn26707 (cis,cis-delta11,29-3-oxo-C48:2-[acyl-carrier protein] reductase; RXN1G-853.c): NADPH + H+ + a cis,cis-delta11,29-3-oxo-C48:2-[acp] = NADP + a cis,cis-delta11,29-3-hydroxyC48:2-[acp]
- ModelSEED rxn38656 (cis,cis-delta11,29-3-oxo-C48:2-[acyl-carrier protein] reductase; RXN1G-853.d): NADPH + H+ + a cis,cis-delta11,29-3-oxo-C48:2-[acp] = NADP + a cis,cis-delta11,29-3-hydroxyC48:2-[acp]
- ModelSEED rxn38657 (cis,cis-delta11,29-3-oxo-C48:2-[acyl-carrier protein] reductase; RXN1G-853.m): NADPH + H+ + a cis,cis-delta11,29-3-oxo-C48:2-[acp] = NADP + a cis,cis-delta11,29-3-hydroxyC48:2-[acp]
- ModelSEED rxn38658 (cis,cis-delta11,29-3-oxo-C48:2-[acyl-carrier protein] reductase; RXN1G-853.n): NADPH + H+ + a cis,cis-delta11,29-3-oxo-C48:2-[acp] = NADP + a cis,cis-delta11,29-3-hydroxyC48:2-[acp]
